Inhibition, sodium channel leads to Altered, Action Potential
Key event relationship 3414, AOP-Wiki
Upstream event: Inhibition, sodium channel
Downstream event: Altered, Action Potential

Part of:
- Inhibition of Voltage-gated sodium channels (Na⁺ channels)  leading to heart failure (AOP 553)